SMN2: innate immunity interactions
Curated in InnateDB. Organism: Homo sapiens.

- BYSL interacts with SMN2 (physical association). two hybrid, PMID 25416956